Category: Enolases
Organism: Homo sapiens
Source: HGNC, mainclass

Members (4):
1. ENO1, ENO2, ENO3, ENO4